binospirone mesylate
Rattus norvegicus, Comparative Toxicogenomics Database, MeSH C063249

Interactions in context:
- binospirone mesylate binds to and affects the activity of HTR1A protein (PMID 11526961)

Effects on cell and tissue processes:
- binospirone mesylate affects regulation of blood pressure, in Cardiovascular System (PMID 15659309)
